Pathway figure: Biosynthesis of sordaricin is an example of the classical norbornene forming Diels-Alder reaction in Nature
Paper: Discovery and characterization of a terpene biosynthetic pathway featuring a norbornene-forming Diels-Alderase. Zuodong Sun, et al. Nat Commun. 2022;13:2568. PMC9095873, F1

Caption: a DA reaction between a cyclopentadiene and a substituted olefinic dienophile yielding norbornene. b Well characterized IMDA reactions in biosynthesis of polyketides and polyketide-nonribosomal peptide hybrid natural products. HRPKS, highly reducing polyketide synthase. c Retro-biosynthetic scheme of sordarins. The numbering of cycloaraneosene follows Kudo, et al. d BGCs for hypoxysordarin (sdn) and sordarin B (putative). Genes in sdn but absent from the sordarin B cluster are colored gray. TC, terpene cyclase; GGPPS, geranylgeranyl pyrophosphate synthase; MT, methyl transferase; HP, hypothetical protein; DH, dehydratase; GT, glycosyl transferase; SDR, short chain reductase; TF, transcription factor; FMO, flavin-dependent monooxygenase.
